A compound

## Properties
Formula: C14H21NO8
Exact mass: 331.1267
Mol weight: 331.3184

## Reactions
UDP-glucose + Pyridoxine <=> UDP + this compound (R01912, EC 2.4.1.160)

This compound is 5'-O-beta-D-Glucosylpyridoxine.
KEGG compound C03996

## Cross-references
PubChem: 6709
ChEBI: 17382
NIKKAJI: J642.966A
